bacillithiol biosynthesis

Organism: Bacillus subtilis 168
Source: BsubCyc 2.6

Identifier: PWY8J2-1
Pathway class: Reductant Biosynthesis
Evidence: computational, experimental
References: PMID 20712413, 24115506, 20308541

Summary:
General Background

Thiols are compounds that play a major role in the detoxification of stress-inducing factors. Pathogenic bacteria live in a particularly hostile environment, in which the host deliberately generates toxins, including reactive oxygen species, to destroy the invading organism. Thus thiols are particularly important for the survival of these organisms. While glutathione is the major low-molecular-weight thiol in eukaryotic organisms, Gram-negative bacteria and some Gram-positive bacteria, it is not universal [PMID 417060]. In some organisms other thiols have taken its role, including coenzyme M, trypanothione, ergothioneine, mycothiol, and the ovothiols. 

The small thiol bacillithiol has been discovered in a variety of Gram-positive bacteria, including Deinococcus radiodurans, Bacillus anthracis, Staphylococcus aureus, and Bacillus subtilis [PMID 19578333]. Genes similar to those of the B. subtilis biosynthetic pathway were also discovered in the δ-proteobacterium Myxococcus xanthus and the halophilic alkalithermophile Natranaerobius thermophilus [PMID 20308541].

About This Pathway

A pathway for the biosynthesis of bacillithiol was proposed based on parallels to the mycothiol biosynthesis pathway, and candidate enzymes were identified by bioinformatic analysis. The function of the first enzyme of the pathway, L-malate glycosyltransferase, was confirmed by assays of the purified protein and its mutant phenotype. Two acetylases with partially redundant function catalyze the second reaction, deacetylation of malyl-N-acetyl-D-glucosamine. The last enzyme of the pathway, a cysteine-adding enzyme, was identified by its mutant phenotype [PMID 20308541].

The redox buffer provided by bacillithiol protects the cells against NaOCl stress [PMID 21749987].

Reaction steps:
1. UDP-N-acetyl-α-D-glucosamine + (S)-malate => H+ + malyl-N-acetyl-D-glucosamine + UDP (EC 2.4.1; RXN8J2-1)
   enzyme: L-malate glycosyltransferase, encoded by bshA (BSU22460); inhibited by bacillithiol; evidence: experimental, PMID 20308541, 22569254
2. malyl-N-acetyl-D-glucosamine + H2O => malyl-D-glucosamine + acetate (EC 3.5.1; RXN8J2-2)
   enzyme: N-acetyl hydrolase, encoded by bshB2 (BSU19460), bshB1 (BSU22470); evidence: experimental, PMID 20308541
3. malyl-D-glucosamine + L-cysteine => bacillithiol + H2O (EC 6.3.1; RXN8J2-3)
   enzyme: cysteine-adding enzyme, encoded by bshC (BSU15120); evidence: experimental, PMID 20308541

Genes (4): bshA, bshBB, bshBA, bshC
